# GCN5

Organism: Saccharomyces cerevisiae S288C
Source: Gene Ontology annotations (SGD)

Targets (1):
- P50750: target of protein-lysine-acetyltransferase activity, direct assay, PMID 18250157; target of protein-lysine-acetyltransferase activity, direct assay, PMID 28426094

Regulator gene: S000003484, histone acetyltransferase GCN5
